microRNA: hsa-miR-216b-3p
Species: Mus musculus
Database: miRTarBase
Content: experimentally tested microRNA to target interactions; genes are those of the organism named

Weak evidence from HITS-CLIP聽, PMID 24038734 (1):
- Zdhhc22 (zinc finger, DHHC-type containing 22)
